Myh1 (MGI:MGI:1339711)
GO-CAM causal activity model. Organism: Mus musculus.

Other statements:
- Myh1 (located in A band (part of striated muscle tissue)) [direct assay: PMID 18761673]
- Myh1 (located in intercalated disc) [direct assay: PMID 11732910]
- Myh1 (part of muscle myosin complex) [sequence orthology: PMID 18310078]